Nocistatin
KEGG compound C15871

Properties:
Sequence: Pro Glu Pro Gly Met Glu Glu Ala Gly Glu Met Glu Gln Lys Gln Leu Gln
Type: Peptide
Organism: Homo sapiens

Pathways:
Neuroactive ligand signaling (map04082)

Classification:
Bioactive peptides > Neuropeptides > Endogenous opioid peptide

Cross-references:
PubChem: 47205191
